Organism: Escherichia coli (strain SE11)

Sub-pathway: L-lactaldehyde and glycerone phosphate from L-fucose
Step 1 of 3: L-fucose isomerase, gene fucI (ECSE_3062), UniProt B6I6K0, EC 5.3.1.25
  L-fucose = L-fuculose [RHEA:17233]
  Cofactors: Mn(2+)
  Location: Cytoplasm
  Evidence for the pathway: by sequence model

Pathway: L-fucose degradation (carbohydrate degradation) in Escherichia coli (strain SE11).
